Activation of the non-canonical inflammasome mediated by Casp11 upon lipopolysaccharide-binding can lead to blood-brain barrier breakdown (Mouse)
Organism: Mus musculus
Type: Gene Ontology causal activity model

Steps, upstream to downstream:
1. lipid binding, enabled by Casp4 [direct assay: PMID 25119034]
   input: lipid A(4-) [PMID 25119034]
   occurs in: cytosol (part of endothelial blood brain barrier) [PMID 16670335]
   part of: defense response to bacterium (part of non-canonical inflammasome complex assembly) [PMID 25119034]
   directly positively regulates (+) step 2 (Casp4 cysteine-type endopeptidase activity)

2. cysteine-type endopeptidase activity, enabled by Casp4 [direct assay: PMID 30135078]
   input: Casp4 [PMID 30135078]
   occurs in: cytosol (part of endothelial blood brain barrier) [PMID 16670335]
   part of: protein maturation (part of non-canonical inflammasome complex assembly) [PMID 30135078]
   directly positively regulates (+) step 3 (Casp4 cysteine-type endopeptidase activity)

3. cysteine-type endopeptidase activity, enabled by Casp4 [direct assay: PMID 30135078]
   input: Gsdmd [PMID 30135078]
   occurs in: cytosol (part of endothelial blood brain barrier) [PMID 16670335]
   part of: protein maturation (part of non-canonical inflammasome complex assembly) [PMID 30135078]
   directly positively regulates (+) step 4 (Gsdmd phosphatidylinositol-4,5-bisphosphate binding)

4. phosphatidylinositol-4,5-bisphosphate binding, enabled by Gsdmd [direct assay: PMID 27383986]
   occurs in: plasma membrane (part of endothelial blood brain barrier) [PMID 27383986]
   part of: pyroptotic cell death [PMID 27383986, PMID 38632402]
   directly positively regulates (+) step 5 (Gsdmd wide pore channel activity)

5. wide pore channel activity, enabled by Gsdmd [direct assay: PMID 27339137, PMID 38632402]
   occurs in: plasma membrane (part of endothelial blood brain barrier) [PMID 27339137]
   part of: pyroptotic cell death [PMID 27339137, PMID 38632402]

Gene products: Casp4, Gsdmd